beta-Glc-(1->4)-Kdo-(2->4)-[beta-GlcN-(1->4)-beta-GlcN-(1->3)-alpha-Man-(1->5)]-Kdo-(2->6)-[lipid A] (Brucella) (cpd46239) in ModelSEED biochemistry

formula C156H283N6O56P2, charge -5, mass 3201.914; SMILES CCCCCCCCCCCCCCCC(=O)O[C@H](CCCCCCCCCCCCC)CC(=O)N[C@@H]1[C@@H](NC(=O)C[C@@H](CCCCCCCCC)OC(=O)CCCCCCCCCCCCCCC)[C@H](OC[C@H]2O[C@H](OP(=O)([O-])[O-])[C@H](NC(=O)C[C@@H](CCCCCCCCC)OC(=O)CCCCCCCCCCCCCCC)[C@@H](NC(=O)C[C@H](O)CCCCCCCCCCCCC)[C@@H]2O)O[C@H](CO[C@]2(C(=O)[O-])C[C@@H](O[C@]3(C(=O)[O-])C[C@@H](O[C@@H]4O[C@H](CO)[C@@H](O)[C@H](O)[C@H]4O)[C@@H](O)[C@@H]([C@H](O)CO)O3)[C@@H](O[C@@H]3O[C@H](CO)[C@@H](O)[C@H](O[C@@H]4O[C@H](CO)[C@@H](O[C@@H]5O[C@H](CO)[C@@H](O)[C@H](O)[C@H]5[NH3+])[C@H](O)[C@H]4N)[C@@H]3O)[C@@H]([C@H](O)CO)O2)[C@H]1OP(=O)([O-])[O-]; InChIKey BAAPHJYFKVWGID-UWGJJAGPSA-I

MetaCyc CPD2B4Q-25

Formed in:
- UDP-glucosamine + beta-Glc-(1->4)-Kdo-(2->4)-[beta-GlcN-(1->3)-alpha-Man-(1->5)]-Kdo-(2->6)-[lipid A] (Brucella) <=> UDP + H+ + beta-Glc-(1->4)-Kdo-(2->4)-[beta-GlcN-(1->4)-beta-GlcN-(1->3)-alpha-Man-(1->5)]-Kdo-(2->6)-[lipid A] (Brucella) (rxn58417)
Consumed in:
- UDP-glucosamine + beta-Glc-(1->4)-Kdo-(2->4)-[beta-GlcN-(1->4)-beta-GlcN-(1->3)-alpha-Man-(1->5)]-Kdo-(2->6)-[lipid A] (Brucella) <=> UDP + H+ + beta-Glc-(1->4)-Kdo-(2->4)-{beta-GlcN-(1->4)-[beta-GlcN-(1->6)]-beta-GlcN-(1->3)-alpha-Man-(1->5)}-Kdo-(2->6)-[lipid A] (Brucella) (rxn60617)